Ortholog: biogenesis of lysosome-related organelles complex 1 subunit 5
KEGG ortholog K20187
Symbol: BLOC1S5

Pathways
  Lysosome (map04142)

Diseases
  Hermansky-Pudlak syndrome (H00166)

Functional classification
  KEGG Orthology (KO) > Brite Hierarchies > Protein families: genetic information processing > Membrane trafficking
  Membrane trafficking > Endosome - Lysosome transport > Others > BLOC-1 complex

Genes in model organisms
  Homo sapiens (human): BLOC1S5
  Mus musculus (house mouse): Bloc1s5
  Drosophila melanogaster (fruit fly): Muted
  Rattus norvegicus (rat): Bloc1s5
  Danio rerio (zebrafish): bloc1s5

Cross-references
  GO: 0031083

References
  Setty SR et al. BLOC-1 is required for cargo-specific sorting from vacuolar early endosomes toward lysosome-related organelles. Mol Biol Cell 18:768-80 (2007) doi:10.1091/mbc.E06-12-1066
